Organism: Salmonella enteritidis PT4 (strain P125109)

Sub-pathway: L-methionine from L-homocysteine (MetE route)
Step 1 of 1: 5-methyltetrahydropteroyltriglutamate--homocysteine methyltransferase, gene metE (SEN3760), UniProt B5QW68, EC 2.1.1.14
  5-methyltetrahydropteroyltri-L-glutamate + L-homocysteine = tetrahydropteroyltri-L-glutamate + L-methionine [RHEA:21196]
  Cofactors: Zn(2+)
  Function: Catalyzes the transfer of a methyl group from 5-methyltetrahydrofolate to homocysteine resulting in methionine formation.
  Evidence for the pathway: by sequence model

Sub-pathway: O-succinyl-L-homoserine from L-homoserine
Step 1 of 1: Homoserine O-succinyltransferase, gene metAS (SEN3964), UniProt B5QYG3, EC 2.3.1.46
  L-homoserine + succinyl-CoA = O-succinyl-L-homoserine + CoA [RHEA:22008]
  Location: Cytoplasm
  Function: Transfers a succinyl group from succinyl-CoA to L-homoserine, forming succinyl-L-homoserine.
  Evidence for the pathway: by sequence model

Pathway: L-methionine biosynthesis via de novo pathway (amino-acid biosynthesis) in Salmonella enteritidis PT4 (strain P125109).
